Organism: Homo sapiens
Source: CORUM
Cell line: HEK293 cells
Purification: enzyme linked immunosorbent assay; fluorescence microscopy
Reference: PMID 26198634

Subunits (2):
- GCGR (glucagon receptor): Glucagon receptor
- RAMP2 (receptor activity modifying protein 2): Receptor activity-modifying protein 2

Complex: GCGR-RAMP2 complex
RAMP2 regulates both ligand binding and G protein selectivity of the glucagon receptor.
Functions: G-protein alpha-subunit binding; plasma membrane; G protein-coupled receptor signaling pathway; cAMP-mediated signaling; arrestin family protein binding
Disease: The glucagon receptor is an important target for treating type 2 diabetes.
